HHV1-UL36 inhibition of host cGAS-STING pathway via STING (Human-Herpesvirus)
GO-CAM causal activity model. Organism: Homo sapiens, Human alphaherpesvirus 1 strain 17.
Gene products: CGAS, STING1, UL36

Steps, upstream to downstream:
1. deubiquitinase activity, enabled by UL36 [PMID 32383759]
   input: STING1 [PMID 32383759]
   occurs in: host cell cytoplasm [PMID 32383759]
   part of: symbiont-mediated suppression of host cytoplasmic pattern recognition receptor signaling pathway [PMID 32383759]
   directly negatively regulates (-) step 3 (STING1 2',3'-cyclic GMP-AMP binding) [PMID 32383759]
2. 2',3'-cyclic GMP-AMP synthase activity, enabled by CGAS [PMID 23258413]
   occurs in: cytoplasm [PMID 23258413]
   output: 2'-3'-cGAMP(2-) (located in host cell cytoplasm) [PMID 23258413]
   part of: pattern recognition receptor signaling pathway [PMID 23258413]
3. 2',3'-cyclic GMP-AMP binding, enabled by STING1 [PMID 23747010]
   input: 2'-3'-cGAMP(2-) (located in host cell cytoplasm) [PMID 23747010]
   occurs in: endoplasmic reticulum-Golgi intermediate compartment membrane [PMID 30842662]
   part of: pattern recognition receptor signaling pathway [PMID 23910378]